Automatic matches of the figure's words to Homo sapiens gene names (unchecked): TRO, LZTR1, C2

Caption: Development of the CRISPRi library for enhanced 2,3-BDO production. (A) Pathways leading to the synthesis of desired 2,3-BDO and undesired metabolites. AcCoA, acetyl-coenzyme A; OAA, oxaloacetate; F6P, fructose-6-phosphate; FBP, fructose-1,6-bisphosphate; fbp, fructose bisphosphatase; pdh, pyruvate dehydrogenase; ppc, phosphoenolpyruvate carboxylase; and sps, sucrose phosphate synthase. (B) Plasmid encoding SpdCas9 and the engineered 7942-BDOdCas strain. 7942-BDOdCas strain was engineered using SaCas9 to integrate SpdCas9 into NSI and 2,3-BDO pathway genes into the NSII site. (C) Plasmids encoding the sgRNA and unique barcode. The sgRNA spacer was designed to target the protospacer downstream the transcription start site (TSS) of fbp, pdh, ppc, or sps (sg1 or sg2) with the highest targeting scores. We also designed a plasmid encoding the scrambled sgRNA comprising a nontargeting spacer (sg0). (D) Illustration of the combinatorial sgRNA library with 81 combinations. Each sgRNA was labeled with a barcode (A: fbp; B: pdh; C: ppc; and D: sps; ) and was expressed from the same J23119 promoter. Each gene has three possible suppression levels (0: none; 1, weak; and 2: strong); thus, there are 34 (=81) possible combinations. The combinatorial sgRNA library contained the homology arms for NSIII sites (NSIII L and NSIII R) The sequences were confirmed by PCR analyses of the unique barcode using primers P1/P2. (E) 7942-BDOdCas-library which was constructed by integrating the sgRNA library into the NSIII site of 7942-BDOdCas using SaCas9. (F) 2,3-BDO titer from 7942-BDOdCas-library. After antibiotic selection, 210 colonies were picked from 7942-BDOdCas-library and cultured in shaker flasks for 11 days for extracellular 2,3-BDO analyses using GC-BID. The quantitative data represent the mean ± SD of at least three independent culture experiments and were statistically analyzed by one-way ANOVA.
Paper: Combinatorial CRISPR Interference Library for Enhancing 2,3-BDO Production and Elucidating Key Genes in Cyanobacteria. Hung Li, et al. Front Bioeng Biotechnol. 2022;10:913820. PMC9253771, F3
Pathway figure: Combinatorial CRISPR Interference Library for Enhancing 2,3-BDO Production and Elucidating Key Genes in Cyanobacteria
